L-fucose mutarotase (fucU, b2804, UniProt P0AEN8); also called Fucose 1-epimerase, Type-2 mutarotase

Organism: Escherichia coli K-12 MG1655
EC: 5.1.3.29, 5.4.99.62
Location: Cytoplasm (Potential)
General function: Involved in racemase and epimerase activity
Specific function: Involved in the anomeric conversion of L-fucose. It also exhibits a pyranase activity for D-ribose

Reactions
β-L-fucopyranose => alpha-L-Fucose (PW_R002975)

Metabolites
β-L-fucopyranose; alpha-L-Fucose

Gene Ontology
Process: carbohydrate transport; establishment of localization; transport

References
PMID 9278503, PMID 16738553, PMID 12738765, PMID 2664711, PMID 15060078